MNXR120064: phospholipid:diacylglycerol acyltransferase

Reaction: a 2-lysophosphatidylcholine (MNXM1108004) + a linoleate-containing triacyl-sn-glycerol (MNXM732990) = a phosphatidylcholine (MNXM726688) + a 1,2-diacyl-sn-glycerol (MNXM738562)
Not balanced or not checked.
Compounds:
- a 2-lysophosphatidylcholine (MNXM1108004; metacycM:2-Lysophosphatidylcholines), C9H19NO7P*, charge 0, SMILES [*]C(=O)OC[C@@H](O)COP(=O)([O-])OCC[N+](C)(C)C
- a linoleate-containing triacyl-sn-glycerol (MNXM732990; metacycM:Linoleate-containing-TGs), C6H5O6*3, charge 0, SMILES [*]C(=O)OCC(COC([*])=O)OC([*])=O
- a phosphatidylcholine (MNXM726688; metacycM:PHOSPHATIDYLCHOLINE), C10H19NO8P*2, charge 1, SMILES [*]C(=O)OC[C@H](COP(=O)(O)OCC[N+](C)(C)C)OC([*])=O
- a 1,2-diacyl-sn-glycerol (MNXM738562; metacycM:DIACYLGLYCEROL), C5H6O5*2, charge 0, SMILES [*]C(=O)OC[C@H](CO)OC([*])=O
EC numbers: 2.3.1.158 (phospholipid:diacylglycerol acyltransferase)

The same reaction in each source database:
- MetaCyc RXN-1641: a phosphatidylcholine + a 1,2-diacyl-sn-glycerol => a triacyl-sn-glycerol + a 2-lysophosphatidylcholine
